EC 2.3.2.12: peptidyltransferase (BRENDA) (part 1 of 3)
Reaction: Peptidyl-tRNA1 + aminoacyl-tRNA2 = tRNA1 + peptidyl(aminoacyl-tRNA2)
Class: Transferases > Acyltransferases > Aminoacyltransferases
Synonyms: L,D-transpeptidase, L,D-transpeptidase 2, LD-transpeptidase, LDT, LdtD, Ldtfm, LdtMt2, LdtMt5, peptidoglycan transpeptidase, peptidyl transferase, PT, PTase, PTC, ribosomal peptidyl transferase, ribosomal peptidyltransferase, ribosomal protein L27, transpeptidase

Protein in Escherichia coli: B cells [Kalpaxis 1993, Rychlik 1966, Cerna 1973, Lichtenthaler 1975, Drainas D.; Kalpaxis 1987, Synetos 1987]; studied in [Traut 1964, Bhuta 1978, Cerna 1980, Karahalios 1998, Seila 2005, Bayfield 2004, Long 2006, Okuda 2005, Polacek 2005, Wohlgemuth 2006, Erlacher 2006, Feinberg 2006, Yang 2009, Toh 2008, McCusker 2012, Burakovsky 2011, Kostopoulou 2011, Dunkle 2010, Yanshina 2015, Bernal-Cabas 2015, Maracci 2015, Kargas 2019, Osterman 2017, Marks 2016, Lehmann 2017]; probably, organism not mentioned [Fahnestock 1974]; MRE-600 [Spirin 1976, Streltsov 1979, Chladek 1982]; B cells, frozen [Kalpaxis 1986, Michelinaki 1997a, Michelinaki 1997b]
Reaction and mechanism in Escherichia coli: peptidyl-tRNA1 + aminoacyl-tRNA2 = tRNA1 + peptidyl(aminoacyl-tRNA2) (The peptidyl transferase reaction involves aminolysis by the alpha-amino group of the A-site aminoacyl-tRNA of the ester bond that links the nascent peptide to the 3'-hydroxyl of the 3'-terminal ribose of the P-site tRNA. The termination reaction involves the transfer of the peptidyl moiety of P-site located peptidyl-tRNA to a water molecule, in the course of the reaction the nucleophilic attack of an activated water molecule in the peptidyl transferase center acceptor site onto the carbonyl carbon of the peptidyl-tRNA ester leads to formation of a tetrahedral intermediate, a proton from the water is subsequently transferred to the 2'(3')-hydroxyl of the 3'-terminal adenosine of peptidyl-tRNA, breaking the ester bond between the peptide and tRNA) [Polacek 2005]
Natural substrates and products in Escherichia coli: peptidyl-tRNA1 + alpha-aminoacyl-tRNA2 -> tRNA1 + peptidyl-amino-tRNA2 [Kalpaxis 1993, Traut 1964, Rychlik 1966, Cerna 1973, Fahnestock 1974, Spirin 1976, Bhuta 1978]; peptidyl-tRNA1 + aminoacyl-tRNA2 -> tRNA1 + peptidyl(aminoacyl-tRNA2) (the enzyme synthesizes diaminopimelic acid (DAP)-DAP cross-links by the removal of the fourth D-alanine residue of an acyl donor tetrapeptide stem and the attachment of the remaining meso-DAP residue to the meso-DAP residue of a second acyl acceptor peptide) [Bernal-Cabas 2015]; peptidyl-tRNA1 + aminoacyl-tRNA2 -> tRNA1 + peptidyl(aminoacyl-tRNA2) [Maracci 2015, Kargas 2019, Osterman 2017, Marks 2016, Lehmann 2017]; Lys-tRNALys + Phe-tRNAPhe -> tRNALys + Lys(Phe-tRNA2) [Lehmann 2017]; Met-Phe-tRNAPhe + Phe-tRNAPhe -> tRNAPhe + Met-Phe(Phe-tRNA2) [Lehmann 2017]
Substrates and products in Escherichia coli: AcPhe-tRNA + puromycin -> tRNA + AcPhe-puromycin [Kalpaxis 1993, Cerna 1980, Kalpaxis 1986, Karahalios 1998, Polacek 2005, Maracci 2015]; polyphenylalanyl-tRNA + puromycin -> tRNA + polyphenylalanyl-puromycin [Traut 1964]; polylysyl-tRNA + puromycin -> tRNA + polylysyl-puromycin [Rychlik 1966]; AcPhe-tRNA + puromycin -> tRNA + AcPhe-puromycin (reaction only in the presence of 70S ribosomes and the appropriate mRNA) [Cerna 1973]; CACCA-AcLeu + puromycin -> CACCA + AcLeu-puromycin (fragment reaction) [Cerna 1973, Lichtenthaler 1975, Cerna 1980]; polylysyl-tRNA + puromycin -> tRNA + polylysyl-puromycin (reaction only in the presence of 70S ribosomes and the appropriate mRNA) [Cerna 1973]; formylmethionyl-tRNA + alpha-hydroxy-puromycin -> tRNA + formylmethionyl-alpha-hydroxy-puromycin (ester linkage) [Fahnestock 1974]; formylmethionyl-tRNA + puromycin -> tRNA + formylmethionyl-puromycin [Fahnestock 1974]; in the presence of elongation factor EF-G with GTP the poly-U-directed translation is much more resistant to inhibitors of the peptidyl-transferase [Spirin 1976]; phenylalanyl-tRNA + puromycin -> tRNA + phenylalanyl-puromycin (poly-U-directed translation system) [Spirin 1976]; N-AcPhe-tRNA + puromycin -> tRNA + N-AcPhe-puromycin [Bhuta 1978, Feinberg 2006]; CACCA-AcLeu + puromycin -> CACCA + AcLeu-puromycin [Streltsov 1979]; 2'(3')-O-(N-formylmethionyl)-adenosine-5'-phosphate + CACCA-Phe -> ? [Cerna 1980]; AcPhe-tRNA + puromycin -> tRNA + AcPhe-puromycin (AcPhe-tRNA-polyU-70S ribosome complex) [Chladek 1982, Drainas D.; Kalpaxis 1987, Synetos 1987]; formylmethionyl-tRNA + puromycin -> tRNA + formylmethionyl-puromycin (formylmethionyl-tRNA-AUG-70S ribosome complex) [Synetos 1987]; AcPhe-tRNA + puromycin -> tRNA + AcPhe-puromycin (AcPhe-tRNA-polyU-ribosome complex) [Michelinaki 1997a, Michelinaki 1997b]; peptidyl-tRNA1 + aminoacyl-tRNA2 -> tRNA1 + peptidyl-aminoacyl-tRNA2 [Seila 2005]; cytidylyl-(3',5'-phosphoryl)-3'-amino-3'-deoxy-3'-L-beta,beta-difluorophenylalanyl-N6,N6-dimethyladenosine + ? -> ? [Okuda 2005]; cytidylyl-(3',5'-phosphoryl)-3'-amino-3'-deoxy-3'-L-phenylalanyl-N6,N6-dimethyladenosine + ? -> ? [Okuda 2005]; peptidyl-tRNA1 + alpha-aminoacyl-tRNA2 -> tRNA1 + peptidyl-amino-tRNA2 [Polacek 2005, Burakovsky 2011]; Met-tRNA + cytidine-puromycin -> tRNA + Met-cytidine-puromycin [Wohlgemuth 2006]; Met-tRNA + puromycin -> tRNA + Met-puromycin [Wohlgemuth 2006, Feinberg 2006]; formyl-Met-tRNA + puromycin => tRNA + formyl-Met-puromycin [Erlacher 2006]
Substrates and products in Escherichia coli: L-Phe-tRNA + puromycin -> tRNA + L-Phe-puromycin [Burakovsky 2011]; fMet-Phe-tRNAPhe + puromycin -> tRNAPhe + fMet-Phe-puromycin [Osterman 2017]; fMet-tRNAfMet + Phe-tRNAPhe -> tRNAfMet + fMet(Phe-tRNA2) [Osterman 2017]; fMet-Val-tRNAVal + Phe-tRNAPhe -> tRNAVal + fMet-Val(Phe-tRNA2) [Osterman 2017]; the peptidyl transferase reaction is monitored by fMet-Phe dipeptide, fMet-Phe-puromycin, and fMet-Val-Phe tripeptide formation assays [Osterman 2017]; Lys-tRNALys + puromycin -> tRNALys + Lys-puromycin [Lehmann 2017]; the nature of the side-chain of A-aa acceptor substrates strongly affects the acceptor activity in the peptidyl transfer reaction on the ribosome. This activity is furthermore affected by the nature of the P-site donor. The most efficient (A-Phe) and the least active (A-Gly, A-DPhe) acceptors are, the same in all three donor configurations so far systematically tested. With Lys(n)-tRNA on the P-site, A-Phe has a catalytic rate constant (kcat) about 50-100fold higher than A-Gly. A-Phe has approximately the same acceptor activity as Pm, for which kcat has independently been established to about 5/sec with Met-Phe-tRNAPhe as the donor substrate, under standard conditions. The D-enantiomers of amino acids with only one carbon atom in the side-chain (Ala, Ser, and Cys) are all incorporated almost as efficiently as their L-enantiomer counterparts. With alanyl-tRNA as the A-site substrate, the Calpha pinching mechanism can orient both L- and D-enantiomers for nucleophilic attack. Substrate specificity, detailed overview. Puromycin (Pm) and analogues still react in the uninduced state plausibly because ribosome residue U2585 forms a hydrogen bond with Pm(2'-OH), thus opening the gate for nucleophilic attack without full induction [Lehmann 2017]
Metals and ions in Escherichia coli: Mg2+ [Traut 1964, Fahnestock 1974, Spirin 1976, Bhuta 1978, Streltsov 1979, Karahalios 1998]; Mg2+ (the velocity of the reaction measured at limiting concentrations of Met-tRNA and saturating puromycin increases with Mg2+ concentration up to about 100 mM) [Wohlgemuth 2006]; Mg2+ (required) [Osterman 2017]
Activators (+) in Escherichia coli: K+ (reaction is completely dependent upon potassium ions) [Traut 1964]; NH4+ (reaction is completely dependent upon ammonium ions) [Traut 1964]; NH4+ [Rychlik 1966]; poly-A [Rychlik 1966]; methanol (optimal concentration: 45-50%) [Streltsov 1979]; K+ (stimulation not so marked as that caused by NH4+ ions) [Michelinaki 1997b]; NH4+ (combination of NH4+ ions with spermine produces an additive activity increase) [Michelinaki 1997b]; N1,N12-Diacetylspermine (both stimulatory and inhibitory effects at the kinetic phase in the presence of the factors washable from ribosomes, depending on ligand concentration) [Karahalios 1998]; N1,N12-dipivaloylspermine (both stimulatory and inhibitory effects at the kinetic phase in the presence of the factors washable from ribosomes, depending on ligand concentration) [Karahalios 1998]; N1-acetylspermine (both stimulatory and inhibitory effects at the kinetic phase in the presence of the factors washable from ribosomes, depending on ligand concentration) [Karahalios 1998]
Inhibitors (-) in Escherichia coli: spermine (competitive inhibitor of peptide bond formation at the kinetic phase of the puromycin reaction) [Kalpaxis 1993]; chloramphenicol (50% inhibition) [Traut 1964]; chlortetracycline (59% inhibition) [Traut 1964]; EDTA [Traut 1964]; chloramphenicol [Rychlik 1966, Spirin 1976, Drainas D.; Kalpaxis 1987, McCusker 2012, Kostopoulou 2011]; erythromycin [Rychlik 1966, McCusker 2012]; Amicetin (complete inhibition with AcPhe-tRNA as donor, with polylysyl-tRNA as donor less active) [Cerna 1973]; Bamicetin (complete inhibition with AcPhe-tRNA as donor, with polylysyl-tRNA as donor less active) [Cerna 1973]; Amicetin (less potent than oxamicetin) [Lichtenthaler 1975]; Oxamicetin (more potent than amicetin) [Lichtenthaler 1975]; Amicetin [Spirin 1976]; Gougerotin [Spirin 1976]; Griseoviridin [Spirin 1976]; Lincomycin [Spirin 1976]; cytidylyl-3'-5'-/2'(3')-O-L-phenylalanyl/L-adenosine (50% inhibition of peptidyltransferase, inhibition can be reversed by increasing concentration of puromycin) [Bhuta 1978]; m-nitrophenylboric acid (more potent inhibitor than phenylboric acid) [Cerna 1980]; phenylboric acid [Cerna 1980]; cytidylyl(3'-5')2'(3')-O-(alpha-aminoisobutyryl)adenosine [Chladek 1982]; cytidylyl(3'-5')2'(3')-O-cycloleucyladenosine [Chladek 1982]; blasticidin S [Kalpaxis 1986]; Tevenel [Drainas D.; Kalpaxis 1987]; Thiamphenicol [Drainas D.; Kalpaxis 1987]; chloramphenicol (competitive inhibition with acetylphenylalanyl-tRNA-polyU-ribosome complex, newly formed complex is inactive towards puromycin) [Michelinaki 1997a]; Gly-chloramphenicol (competitive inhibition with acetylphenylalanyl-tRNA-polyU-ribosome complex, newly formed complex is inactive towards puromycin) [Michelinaki 1997a]; Gly-Phe-chloramphenicol (competitive inhibition with acetylphenylalanyl-tRNA-polyU-ribosome complex, newly formed complex is inactive towards puromycin) [Michelinaki 1997a]; L-Phe-chloramphenicol (competitive inhibition with acetylphenylalanyl-tRNA-polyU-ribosome complex, newly formed complex is inactive towards puromycin) [Michelinaki 1997a]; L-Phe-Gly-chloramphenicol (competitive inhibition with acetylphenylalanyl-tRNA-polyU-ribosome complex, newly formed complex is inactive towards puromycin) [Michelinaki 1997a]; spermine (in the absence of factors washable from ribosomes) [Michelinaki 1997b]; N1,N12-Diacetylspermine (both stimulatory and inhibitory effects at the kinetic phase in the presence of the factors washable from ribosomes, depending on ligand concentration) [Karahalios 1998]
Inhibitors (-) in Escherichia coli: N1,N12-dipivaloylspermine (both stimulatory and inhibitory effects at the kinetic phase in the presence of the factors washable from ribosomes, depending on ligand concentration) [Karahalios 1998]; N1-acetylspermine (both stimulatory and inhibitory effects at the kinetic phase in the presence of the factors washable from ribosomes, depending on ligand concentration) [Karahalios 1998]; spermine [Karahalios 1998]; cethromycin [McCusker 2012]; clindamycin [McCusker 2012]; linezolid [McCusker 2012]; modithromycin [McCusker 2012]; pristinamycin I1 [McCusker 2012]; pristinamycin IIa [McCusker 2012]; radezolid [McCusker 2012]; retapamulin [McCusker 2012]; telithromycin [McCusker 2012]; torezolid phosphate [McCusker 2012]; madumycin II (i.e. MADU, an alanine-containing streptogramin A antibiotic, inhibits peptide bond formation by forcing the peptidyl transferase center into an inactive state. It allows binding of the tRNAs to the ribosomal A and P sites, but prevents correct positioning of their CCA-ends into the PTC thus making peptide bond formation impossible. Drug-induced rearrangement of nucleotides U2506 and U2585 of the 23S rRNA resulting in the formation of the U2506-G2583 wobble pair that is attributed to a catalytically inactive state of the PTC. At 0.005 mM concentration, MADU reduces the efficiency of protein synthesis by over 100fold) [Osterman 2017]; streptogramins A is a class of protein synthesis inhibitors that target the peptidyl transferase center (PTC) on the large subunit of the ribosome [Osterman 2017]; chloramphenicol (CHL, inhibits protein synthesis by targeting the peptidyl transferase center of the bacterial ribosome. Analysis of the binding site of CHL in the peptidyl transferase center of the 50S ribosomal subunit, overview. The identity of the penultimate residue of the nascent peptide is critical for the inhibitory activity, specificity and mechanism) [Marks 2016]; linezolid (LZD, inhibits protein synthesis by targeting the peptidyl transferase center of the bacterial ribosome. Analysis of the binding site of LZD in the peptidyl transferase center of the 50S ribosomal subunit, overview. The identity of the penultimate residue of the nascent peptide is critical for the inhibitory activity, specificity and mechanism) [Marks 2016]; reevaluation of the mechanism of inducible CHL resistance. CHL and LZD poorly inhibit peptide bond formation when glycine residues are involved. Induction of CHL resistance genes relies on the stimulatory effect of the penultimate residue of the nascent chain on drug action [Marks 2016]
Ki in Escherichia coli: 0.46 mM for m-nitrophenylboric acid [Cerna 1980]; 0.52 mM for phenylboric acid [Cerna 1980]; 0.0002 mM for blasticidin S [Kalpaxis 1986]; 0.000045 mM for Thiamphenicol [Drainas D.; Kalpaxis 1987]; 0.00007 mM for chloramphenicol (initial phase of competitive inhibition) [Drainas D.; Kalpaxis 1987]; 0.00017 mM for Tevenel [Drainas D.; Kalpaxis 1987]; 0.002 mM for L-Phe-Gly-chloramphenicol [Michelinaki 1997a]; 0.0058 mM for Gly-chloramphenicol [Michelinaki 1997a]; 0.007 mM for chloramphenicol [Michelinaki 1997a]; 0.02 mM for L-Phe-chloramphenicol [Michelinaki 1997a]; 0.09 mM for Gly-Phe-chloramphenicol [Michelinaki 1997a]; 3.2 mM for spermine [Karahalios 1998]; 5 mM for N1-acetylspermine [Karahalios 1998]; 12.9 mM for N1,N12-dipivaloylspermine [Karahalios 1998]; 33 mM for N1,N12-Diacetylspermine [Karahalios 1998]
IC50 in Escherichia coli: 0.0003 mM for madumycin II (pH 7.5, 37°C) [Osterman 2017]
KM in Escherichia coli: 1.1 mM for puromycin (at 37°C and pH 7.5) [Wohlgemuth 2006]; 3.2 mM for cytidine-puromycin (at 37°C and pH 7.5) [Wohlgemuth 2006]; Michaelis-Menten kinetics [Lehmann 2017]
kcat in Escherichia coli: 0.0133 s-1 for AcPhe-tRNA (when NH4Cl ribosomal wash is absent) [Synetos 1987]; 0.0333 s-1 for AcPhe-tRNA (when NH4Cl ribosomal wash is present) [Synetos 1987]; 0.138 s-1 for formylmethionyl-tRNA (when NH4Cl ribosomal wash is present) [Synetos 1987]; 0.17 s-1 for puromycin (at 37°C and pH 7.5) [Wohlgemuth 2006]; 19 s-1 for cytidine-puromycin (at 37°C and pH 7.5) [Wohlgemuth 2006]
Function in Escherichia coli: physiological function (changes of 23S rRNA nucleotides in the 2585 region of the peptidyl transferase center, G2583A and U2584C, reduce maximum induction of tna operon expression by tryptophan in vivo without affecting the concentration of tryptophan necessary to obtain 50% induction. The growth rate of strains with ribosomes with either of these changes is not altered appreciably. In vitro analyses show that tryptophan is not as efficient in protecting TnaC-tRNAPro from puromycin action as wild-type ribosomes. However, added tryptophan does prevent sparsomycin action as it normally does with wild-type ribosomes. These two mutational changes act by reducing the ability of ribosome-bound tryptophan to inhibit peptidyl transferase activity rather than by reducing the ability of the ribosome to bind tryptophan) [Yang 2009]; physiological function (some of the indigenous posttranscriptional modifications of rRNA can be viewed as intrinsic antibiotic resistance mechanisms. The lack of pseudouridine at position 2504 of 23S rRNA significantly increases the susceptibility of Escherichia coli to peptidyl transferase inhibitors) [Toh 2008]; metabolism (mechanism of peptidyltransferase centre (PTC) completion, overview. Requirement of the universally conserved Gly-Gly-Gln (GGQ) tripeptide in the highly conserved peptidyl transferase center suggesting that the reported conformation is likely shared during termination of protein synthesis in all domains of life) [Kargas 2019]; the enzyme is part of the peptidyl transferase center (PTC), conformation of methylated-GGQ in the peptidyl transferase center of the ribosome during canonical translational termination and co-translation quality control, structure modeling, overview [Kargas 2019]; the enzyme is part of the peptidyl transferase center (PTC) [Osterman 2017]; the ribosome is capable of polymerizing at a similar rate at least 20 different kinds of amino acids from aminoacyl-tRNA carriers while using just one catalytic site, the peptidyl-transferase center (PTC). The PTC uses an induced-fit mechanism, analysis of published ribosome structures supports the hypothesis that the induced fit eliminates unreactive rotamers predominantly populated for some A-site aminoacyl esters before induction. The hypothesis is fully consistent with the wealth of kinetic data obtained with these substrates. Induction constrains the amino acids into a reactive conformation in a side-chain independent manner. The rationale of the PTC structural organization confers to the ribosome the very unusual ability to handle large as well as small substrates. An induced fit (or conformational change) is identified in the peptidyl-transferase center (PTC) of the ribosome, in which the binding of the 3' acceptor arm of an A-site aminoacyl tRNA triggers a major rearrangement of two ribosome residues, U2506 and U2585, modeling, overview. The room available inside the PTC cavity and its flexibility in the uninduced state leave some conformational freedom to the esterified amino acids. The induced fit orients the aminoacyl ester for nucleophilic attack. PTC structure-function relationship, detailed overview [Lehmann 2017]
Expression in Escherichia coli: up-regulated (the enzyme is upregulated in response to Cpx envelope stress response-inducing conditions) [Bernal-Cabas 2015]
Localisation in Escherichia coli: ribosome (additionally factors washable from ribosomes) [Kalpaxis 1993, Michelinaki 1997a, Michelinaki 1997b]; ribosome (50S subunit) [Traut 1964]; ribosome [Rychlik 1966, Cerna 1973, Fahnestock 1974, Spirin 1976, Cerna 1980, Kalpaxis 1986, Drainas D.; Kalpaxis 1987, Karahalios 1998, Burakovsky 2011, Kostopoulou 2011, Dunkle 2010, Yanshina 2015, Maracci 2015, Kargas 2019, Marks 2016, Lehmann 2017]; ribosome (70S ribosomes) [Lichtenthaler 1975, Bhuta 1978, Chladek 1982, Synetos 1987]; ribosome (50S and 70S ribosomes respectively) [Streltsov 1979]; ribosome (70S ribosome) [Osterman 2017]
Variants in Escherichia coli: A2451U (with puromycin as an acceptor substrate, the catalytic rate of the mutant enzyme decreases about 150fold relative to wild type enzyme) [Polacek 2005]; C74G (1.9fold inhibition in the rate of translocation of tRNA) [Feinberg 2006]; G2252C (the rate of peptidyl transferase reaction is 100fold decreased) [Feinberg 2006]; changes of 23S rRNA nucleotides in the 2585 region of the peptidyl transferase center, G2583A and U2584C, reduce maximum induction of tna operon expression by tryptophan in vivo without affecting the concentration of tryptophan necessary to obtain 50% induction. The growth rate of strains with ribosomes with either of these changes is not altered appreciably. In vitro analyses show that tryptophan is not as efficient in protecting TnaC-tRNAPro from puromycin action as wild-type ribosomes. However, added tryptophan does prevent sparsomycin action as it normally does with wild-type ribosomes. These two mutational changes act by reducing the ability of ribosome-bound tryptophan to inhibit peptidyl transferase activity rather than by reducing the ability of the ribosome to bind tryptophan [Yang 2009]; lack of pseudouridine at position 2504 of 23S rRNA significantly increases the susceptibility of Escherichia coli to peptidyl transferase inhibitors [Toh 2008]; the lethal mutation UU2492-3C affects the function of ribosomal peptidyl transferase center. Binding of Phe-tRNAPhe to the A site of ribosomes with mutation UU2492-3C is much lower comparing to wild type ribosomes (27% and 77%, respectively). Mutant ribosomes are not able to catalyze peptidyl transfer reaction with puromycin as the A-site substrate [Burakovsky 2011]
Subunits in Escherichia coli: x * 67000, calculated from amino acid sequence [Bernal-Cabas 2015]
Molecular weight in Escherichia coli: 67000 Da (x * 67000, calculated from amino acid sequence) [Bernal-Cabas 2015]
pH optimum in Escherichia coli: 7.1-7.4 [Spirin 1976]; 7.5 (assay at) [Osterman 2017, Lehmann 2017]
pH range in Escherichia coli: 5.2-9.5 [Okuda 2005]
Temperature optimum in Escherichia coli: 30 °C (enzyme assay) [Traut 1964, Fahnestock 1974]; 35 °C (enzyme assay) [Rychlik 1966, Cerna 1973]; 25 °C (enzyme assay) [Spirin 1976, Kalpaxis 1986, Synetos 1987, Michelinaki 1997a, Michelinaki 1997b]; 37 °C (enzyme assay) [Bhuta 1978]; enzyme assay [Streltsov 1979]; 25 °C [Karahalios 1998]; 37 °C (assay at) [Osterman 2017]; 25-37 °C (assay at) [Lehmann 2017]
pH stability in Escherichia coli: the A2453-C2499 wobble base pair in Escherichia coli 23S ribosomal RNA is responsible for pH sensitivity of the peptidyltransferase active site conformation [Bayfield 2004]
Cloning in Escherichia coli: expressed in Thermus aquaticus [Erlacher 2006]
Purification in Escherichia coli: Ni-NTA agarose chromatography [Feinberg 2006]
Names used in Escherichia coli: peptidyl transferase [Long 2006, Wohlgemuth 2006, Erlacher 2006, Feinberg 2006, Burakovsky 2011, Kostopoulou 2011]; PT [Okuda 2005, Polacek 2005, Erlacher 2006]; ribosomal peptidyl transferase [Okuda 2005, Polacek 2005, Yanshina 2015]; PTC [McCusker 2012, Osterman 2017, Marks 2016, Lehmann 2017]; PTC (peptidyl transferase center) [Burakovsky 2011, Dunkle 2010, Maracci 2015]; PTase [Kostopoulou 2011]; L,D-transpeptidase [Bernal-Cabas 2015]; LdtD [Bernal-Cabas 2015]; ArfB [Kargas 2019]; peptidyltransferase centre [Kargas 2019]; peptidyl transferase center [Osterman 2017, Marks 2016, Lehmann 2017]

References:
[Kalpaxis 1993] Kalpaxis, D.L.; Drainas D. Inhibitory effect of spermine on ribosomal peptidyltransferase (1993), Arch. Biochem. Biophys., 300, 629-634.
[Traut 1964] Traut, R.R.; Monro, R.E. The puromycin reaction and its relation to protein synthesis (1964), J. Mol. Biol., 10, 63-72.
[Rychlik 1966] Rychlik, I. Release of lysine peptides by puromycin from polylysyl-transfer ribonucleic acid in the presence of ribosomes (1966), Biochim. Biophys. Acta, 114, 425-427.
[Cerna 1973] Cerna, J.; Rychlik, I.; Lichtenthaler, F.W. The effect of the aminoacyl-4-aminohexosyl-cytosine group of antibiotics on ribosomal peptidyl transferase (1973), FEBS Lett., 30, 147-150.
[Fahnestock 1974] Fahnestock, S.; Neumann, H.; Rich, A. Assay of ester and polyester formation by the ribosomal peptidyltransferase (1974), Methods Enzymol., 30 F, 489-497.
[Lichtenthaler 1975] Lichtenthaler, F.W.; Cerna, J.; Rychlik, I. The effect of oxamicetin and some amicetin analogs on ribosomal peptidyl transferase (1975), FEBS Lett., 53, 184-187.
[Spirin 1976] Spirin, A.S.; Asatryan, L.S. The effect of ribosomal peptidyl-transferase inhibitors is antagonized by elongation factor G with GTP (1976), FEBS Lett., 70, 101-104.
[Bhuta 1978] Bhuta, P.; Zemlicka, J. Inhibition of ribosomal peptidyltransferase with cytidyl-3 leads to 5-[2(3)-O-L-phenylalanyl]-L-adenosine (1978), Biochem. Biophys. Res. Commun., 83, 414-420.
[Streltsov 1979] Streltsov, S.; Kosenjuk, A.; Kukhanova, M.; Krayevsky, A.; Gottikh, B. Kinetic constants for model substrates of peptidyltransferase donor site of Escherichia coli ribosomes (1979), FEBS Lett., 104, 279-283.
[Cerna 1980] Cerna, J.; Rychlik, I. Phenylboric acids - A new group of peptidyl transferase inhibitors (1980), FEBS Lett., 119, 342-348.
[Chladek 1982] Chladek, S.; Bhuta, P. Inhibition of the peptidyltransferase acceptor site by 2(3)-O-cycloleucyl- and alpha-aminoisobutyryl derivatives of cytidylyl-(3-5)adenosine (1982), Biochim. Biophys. Acta, 696, 212-217.
[Kalpaxis 1986] Kalpaxis, D.L.; Theocharis, D.A.; Coutsogeorgopoulos, C. Kinetic studies on ribosomal peptidyltransferase. The behaviour of the inhibitor blasticidin S (1986), Eur. J. Biochem., 154, 267-271.
[Drainas D.; Kalpaxis 1987] Drainas D.; Kalpaxis, D.L.; Coutsogeorgopoulos, C. Inhibition of ribosomal peptidyltransferase by chloramphenicol. Kinetic studies (1987), Eur. J. Biochem., 164, 53-58.
[Synetos 1987] Synetos, D.; Coutsogeorgopoulos, C. Studies on the catalytic rate constant of ribosomal peptidyltransferase (1987), Biochim. Biophys. Acta, 923, 275-285.
[Michelinaki 1997a] Michelinaki, M.; Mamos, P.; Coutsogeorgopoulos, C.; Kalpaxis, D.L. Aminoacyl and peptidyl analogs of chloramphenicol as slow-binding inhibitors of ribosomal peptidyltransferase: a new approach for evaluating their potency (1997), Mol. Pharmacol., 51, 139-146.
[Michelinaki 1997b] Michelinaki, M.; Spanos, A.; Coutsogeorgopoulos, C.; Kalpaxis, D.L. New aspects on the kinetics of activation of ribosomal peptidyltransferase-catalyzed peptide bond formation by monovalent ions and spermine (1997), Biochim. Biophys. Acta, 1342, 182-190.
[Karahalios 1998] Karahalios, P.; Mamos, P.; Karigiannis, G.; Kalpaxis, D.L. Structure/function correlation of spermine-analog-induced modulation of peptidyltransferase activity (1998), Eur. J. Biochem., 258, 437-444.
[Seila 2005] Seila, A.C.; Okuda, K.; Nunez, S.; Seila, A.F.; Strobel, S.A. Kinetic isotope effect analysis of the ribosomal peptidyl transferase reaction (2005), Biochemistry, 44, 4018-4027.
[Bayfield 2004] Bayfield, M.A.; Thompson, J.; Dahlberg, A.E. The A2453-C2499 wobble base pair in Escherichia coli 23S ribosomal RNA is responsible for pH sensitivity of the peptidyltransferase active site conformation (2004), Nucleic Acids Res., 32, 5512-5518.
[Long 2006] Long, K.S.; Hansen, L.H.; Jakobsen, L.; Vester, B. Interaction of pleuromutilin derivatives with the ribosomal peptidyl transferase center (2006), Antimicrob. Agents Chemother., 50, 1458-1462.
[Okuda 2005] Okuda, K.; Seila, A.C.; Strobel, S.A. Uncovering the enzymatic pKa of the ribosomal peptidyl transferase reaction utilizing a fluorinated puromycin derivative (2005), Biochemistry, 44, 6675-6684.
[Polacek 2005] Polacek, N.; Mankin, A.S. The ribosomal peptidyl transferase center: structure, function, evolution, inhibition (2005), Crit. Rev. Biochem. Mol. Biol., 40, 285-311.
[Wohlgemuth 2006] Wohlgemuth, I.; Beringer, M.; Rodnina, M.V. Rapid peptide bond formation on isolated 50S ribosomal subunits (2006), EMBO Rep., 7, 699-703.
[Erlacher 2006] Erlacher, M.D.; Lang, K.; Wotzel, B.; Rieder, R.; Micura, R.; Polacek, N. Efficient ribosomal peptidyl transfer critically relies on the presence of the ribose 2-OH at A2451 of 23S rRNA (2006), J. Am. Chem. Soc., 128, 4453-4459.
[Feinberg 2006] Feinberg, J.S.; Joseph, S. A conserved base-pair between tRNA and 23 S rRNA in the peptidyl transferase center is important for peptide release (2006), J. Mol. Biol., 364, 1010-1020.
[Yang 2009] Yang, R.; Cruz-Vera, L.R.; Yanofsky, C. 23S rRNA nucleotides in the peptidyl transferase center are essential for tryptophanase operon induction (2009), J. Bacteriol., 191, 3445-3450.
[Toh 2008] Toh, S.M.; Mankin, A.S. An indigenous posttranscriptional modification in the ribosomal peptidyl transferase center confers resistance to an array of protein synthesis inhibitors (2008), J. Mol. Biol., 380, 593-597.
[McCusker 2012] McCusker, K.P.; Fujimori, D.G. The chemistry of peptidyltransferase center-targeted antibiotics: enzymatic resistance and approaches to countering resistance (2012), ACS Chem. Biol., 7, 64-72.
[Burakovsky 2011] Burakovsky, D.E.; Sergiev, P.V.; Steblyanko, M.A.; Konevega, A.L.; Bogdanov, A.A.; Dontsova, O.A. The structure of helix 89 of 23S rRNA is important for peptidyl transferase function of Escherichia coli ribosome (2011), FEBS Lett., 585, 3073-3078.
[Kostopoulou 2011] Kostopoulou, O.; Kourelis, T.; Mamos, P.; Magoulas, G.; Kalpaxis, D. Insights into the chloramphenicol inhibition effect on peptidyl transferase activity, using two new analogs of the drug (2011), Open Enz. Inhib. J., 4, 1-10.
[Dunkle 2010] Dunkle, J.A.; Xiong, L.; Mankin, A.S.; Cate, J.H. Structures of the Escherichia coli ribosome with antibiotics bound near the peptidyl transferase center explain spectra of drug action (2010), Proc. Natl. Acad. Sci. USA, 107, 17152-17157.
[Yanshina 2015] Yanshina, D.D.; Bulygin, K.N.; Malygin, A.A.; Karpova, G.G. Hydroxylated histidine of human ribosomal protein uL2 is involved in maintaining the local structure of 28S rRNA in the ribosomal peptidyl transferase center (2015), FEBS J., 282, 1554-1566.
[Bernal-Cabas 2015] Bernal-Cabas, M.; Ayala, J.A.; Raivio, T.L. The Cpx envelope stress response modifies peptidoglycan cross-linking via the L,D-transpeptidase LdtD and the novel protein YgaU (2015), J. Bacteriol., 197, 603-614.
[Maracci 2015] Maracci, C.; Wohlgemuth, I.; Rodnina, M.V. Activities of the peptidyl transferase center of ribosomes lacking protein L27 (2015), RNA, 21, 2047-2052.
[Kargas 2019] Kargas, V.; Castro-Hartmann, P.; Escudero-Urquijo, N.; Dent, K.; Hilcenko, C.; Sailer, C.; Zisser, G.; Marques-Carvalho, M.J.; Pellegrino, S.; Wawiorka, L.; Freund, S.M.; Wagstaff, J.L.; Andreeva, A.; Faille, A.; Chen, E.; Stengel, F.; Bergler, H.; Warren, A.J. Mechanism of completion of peptidyltransferase centre assembly in eukaryotes (2019), eLife, 8, e44904 .
[Osterman 2017] Osterman, I.A.; Khabibullina, N.F.; Komarova, E.S.; Kasatsky, P.; Kartsev, V.G.; Bogdanov, A.A.; Dontsova, O.A.; Konevega, A.L.; Sergiev, P.V.; Polikanov, Y.S. Madumycin II inhibits peptide bond formation by forcing the peptidyl transferase center into an inactive state (2017), Nucleic Acids Res., 45, 7507-7514 .
[Marks 2016] Marks, J.; Kannan, K.; Roncase, E.J.; Klepacki, D.; Kefi, A.; Orelle, C.; Vazquez-Laslop, N.; Mankin, A.S. Context-specific inhibition of translation by ribosomal antibiotics targeting the peptidyl transferase center (2016), Proc. Natl. Acad. Sci. USA, 113, 12150-12155 .
[Lehmann 2017] Lehmann, J. Induced fit of the peptidyl-transferase center of the ribosome and conformational freedom of the esterified amino acids (2017), RNA, 23, 229-239 .